Phenanthrene (fungal 9R,10R): biotransformation pathway (enviPath, EAWAG-BBD)

Polycyclic aromatic hydrocarbons (PAHs), such as phenanthrene are commonly found as pollutants in soils, estuarine waters and sediments, and other terrestrial and aquatic sites. Phenanthrene has been shown to be toxic to marine diatoms, gastropods, mussels, crustaceans, and fish. Phenanthrene has a fused-ring structure resembling higher molecular weight carcinogenic PAHs, and has received interest as a useful model PAH for mammalian and fungal studies. In general, bacteria that utilize phenanthrene as the sole source of carbon and energy oxidize it via a dioxygenase primarily in the "bay-region" to form a phenanthrene cis-dihydrodiol. In contrast to these bacteria, Streptomyces flavovirens and the marine cyanobacterium Agmenellum quadruplicatum metabolize phenanthrene in the "K-region", mainly to phenanthrene trans-9,10- dihydrodiol with a 9S,10S absolute configuration similar to that produced by mammalian enzymes. Besides the bacterial metabolic pathways of phenanthrene , fungi are also able to biotransform phenanthrene. Unlike bacteria, fungi do not utilize phenanthrene as the sole source of carbon and energy but, instead cometabolize the PAH to hydroxylated products. Many nonligninolytic fungi metabolize phenanthrene in a highly redio- and stereoselective manner, via cytochrome P-450 monooxygenase and epoxide hydrolase, to form phenanthrene trans-1,2-, trans-3,4, and trans-9,10-dihydrodiol; 1-, 2-, 3-, 4-, and 9-phenanthrols; and sulfate, glucoside, and glucuronide conjugates of primary metabolites. The fungi are known to biotransform phenanthrene to trans-dihydrodiol metabolites that are generally the mirror images of the corresponding trans-dihydrodiols obtained from rat liver microsomes. Although the 1,2-, 3,4-position ("bay-region") of phenanthrene is the main site of enzymatic attack, fungi are also able to transform phenanthrene at the 9,10-position ( "K-region"), which is a major site of mammalian enzymatic attack. The metabolic pathways and biochemical reaction mechanisms for the biotransformation of phenanthrene by these fungi closely resemble phase I (oxidation) and subsequent phase II (conjugation) metabolic pathways documented for terrestrial and aquatic animals. Cytochrome P-450, epoxide hydrolase, UDP-glucuronyltransferase, glycosyltransferase, and aryl-sulfotransferase activities have been demonstrated to be involved in the oxidation and subsequent conjugation of phenanthrene. 1-phenanthryl-beta-D-glucopyranoside and a novel phenanthrene glucoside conjugate, 2-hydroxy-1-phenanthrylbeta- D-glucopyranoside were produced by C. elegans ATCC 9245. The possible mechanism could involve two intermediates: trans-1,2-dihydrodiol and its dehydrogenated product 1,2-dihydroxyphenanthrene. 1-methoxyphenanthrene was identified only in A. niger van Tieghem (strain b52, DSM 11167) via methylation ([http://www.ncbi.nlm.nih.gov/pubmed/9212437|Thomas et al., 1997]). The five phenanthrols 1-, 2-, 3-, 4-, and 9-phenanthrol were most likely produced by rearrangement of the postulated arene oxides (reactions: A, H, B, C, and D). After oxidative step in reaction E, a ring cleavage reaction may be involved in the enzymatic attack at C-9 and C-10 positions of 9,10-phenanthrenequinone to form 2,2`-diphenate in reaction F and eventually CO2 by mineralization (reaction G). The enzyme catalyzed step F has not been identified. The white rot fungus Pleurotus ostreatus produces trans-9R,10R-dihydrodiol phenanthrene as the principal enantiomer, which is different from that of the the principal eneantiomer produced by Phanerochaete chrysosporium. P. ostreatus can further cleave the aromatic ring and form 2,2`-diphenic acid and carbon dioxide. Ligninolytic Phanerochaete chrysosporium has been demonstrated to metabolize phenanthrene in a similar way to that of Pleurotus ostreatus (see: Phenanthrene (fungal 9S,10S) Pathway); however different enantiomers are produced in the first metabolic step in the two fungi.